Chlorophyll biosynthesis (light-independent) in Equisetum scirpoides (Dwarf-scouring rush) (Hippochaete scirpoides)

Class: Porphyrin-containing compound metabolism

Member: Light-independent protochlorophyllide reductase subunit B, gene chlB, UniProt Q32214, EC 1.3.7.7
  chlorophyllide a + oxidized 2[4Fe-4S]-[ferredoxin] + 2 ADP + 2 phosphate = protochlorophyllide a + reduced 2[4Fe-4S]-[ferredoxin] + 2 ATP + 2 H2O [RHEA:28202]
  Cofactors: [4Fe-4S] cluster
  Location: Plastid, chloroplast
